Organism: Homo sapiens
Assembly: Homotetramer

Components:
IGF1R processed chain (Insulin-like growth factor 1 receptor, UniProt P08069-PRO_0000016681), 2 copies
IGF1R processed chain (Insulin-like growth factor 1 receptor, UniProt P08069-PRO_0000016682), 2 copies

EC: 2.7.10.1
Rhea reactions: RHEA:10596
Reactome: R-HSA-2404182
PDB structures: 3D94, 7XGD, 5U8R, 7XLC
EMDB maps: EMD-31673, EMD-33186
Evidence: physical interaction evidence used in manual assertion (ECO:0000353); intact:EBI-1544133
References: PMID 9690478, PMID 18566589, PMID 31594955, PMID 35749888, PMID 25604425

Complex: Insulin-like growth factor 1 receptor complex
Complex Portal accession: CPX-26677

Receptor tyrosine kinase that mediates cellular responses to IGF1 (P05019) and IGF2 (P01344). Upon ligand binding, IGF1R undergoes conformational changes that activate its intrinsic kinase activity, triggering downstream signalling pathways involved in cell growth, differentiation, metabolism, and survival. IGF1R plays critical roles in development, tissue homeostasis, and cancer progression by regulating proliferation and preventing apoptosis. IGF1R binds insulin only weakly and with limited physiological relevance. IGF1R-INSR hybrid receptor's (CPX-16536), insulin binding affinity and signalling are intermediate but generally reduced compared to INSR receptors (CPX-26675).

Properties: The complex is composed of two extracellular alpha-chains and two transmembrane beta-chains. The alpha-chains are entirely extracellular and disulfide-linked, forming the ligand-binding site, while the beta-chains span the membrane and contain the intracellular tyrosine kinase domain responsible for downstream signalling. The extracellular region of IGF1R includes leucine-rich domains (L1 and L2), a cysteine-rich region, and three fibronectin type III domains (FnIII-1, -2, -3), with an insert domain in FnIII-2 housing the alpha/beta cleavage site. Ligand binding spans both protomers and induces an asymmetric conformation, usually accommodating a single IGF1 molecule. The C-terminus of the extracellular alpha-subunit coordinates ligand engagement and mediates negative cooperativity by limiting binding at the second site. Conformational changes reposition the membrane-proximal domains, aligning the intracellular kinase domains for activation.

Gene Ontology: protein tyrosine kinase activity (GO:0004713); insulin receptor activity (GO:0005009); insulin-like growth factor binding (GO:0005520); insulin-like growth factor receptor signaling pathway (GO:0048009); receptor complex (GO:0043235); insulin-like growth factor binding receptor complex (GO:0140308)